# cullin 3
KEGG ortholog K03869
Symbol: CUL3

Pathways:
- Ubiquitin mediated proteolysis (map04120)
- Hedgehog signaling pathway (map04340)
- Hedgehog signaling pathway - fly (map04341)

Diseases:
- Renal tubular acidosis type 4 (H00243)
- Renal tubular acidosis (H02310)
- Neurodevelopmental disorder with defects of ubiquitin-proteasome system (H02715)
- Neurodevelopmental disorder with or without autism or seizures (H02864)

Functional classification:
- KEGG Orthology (KO) > Brite Hierarchies > Protein families: genetic information processing > Ubiquitin system
- KEGG Orthology (KO) > Brite Hierarchies > Protein families: genetic information processing > DNA repair and recombination proteins
- Ubiquitin system > Ubiquitin ligases (E3) > Multi subunit type E3 > Cul3 complex > Cullin
- DNA repair and recombination proteins > Eukaryotic type > SSBR (single strand breaks repair) > NER (nucleotide excision repair) > Other NER factors

Genes in model organisms:
- Homo sapiens (human): CUL3
- Mus musculus (house mouse): Cul3
- Drosophila melanogaster (fruit fly): Cul3
- Caenorhabditis elegans (nematode): cul-3
- Saccharomyces cerevisiae (budding yeast): CUL3
- Arabidopsis thaliana (thale cress): CUL3, CUL3B
- Rattus norvegicus (rat): Cul3
- Danio rerio (zebrafish): cul3a, cul3b
- Schizosaccharomyces pombe (fission yeast): cul3
- Oryza sativa japonica (Japanese rice): 4330720, 4337175, 4344771

Cross-references:
- COG: COG5647

References:
- Pintard L et al. Cullin-based ubiquitin ligases: Cul3-BTB complexes join the family. EMBO J 23:1681-7 (2004) doi:10.1038/sj.emboj.7600186
- Singer JD et al. Cullin-3 targets cyclin E for ubiquitination and controls S phase in mammalian cells. Genes Dev 13:2375-87 (1999) doi:10.1101/gad.13.18.2375
- Sumara I et al. A Cul3-based E3 ligase removes Aurora B from mitotic chromosomes, regulating mitotic progression and completion of cytokinesis in human cells. Dev Cell 12:887-900 (2007) doi:10.1016/j.devcel.2007.03.019
